Enzyme: branched-chain-2-oxoacid decarboxylase
EC 4.1.1.72
Class: Lyases > Carbon-carbon lyases > Carboxy-lyases
Systematic name: (3S)-3-methyl-2-oxopentanoate carboxy-lyase (2-methylbutanal-forming)
Also called: branched-chain oxo acid decarboxylase; branched-chain alpha-keto acid decarboxylase; branched-chain keto acid decarboxylase; BCKA; (3S)-3-methyl-2-oxopentanoate carboxy-lyase

Reaction:
* (3S)-3-methyl-2-oxopentanoate = 2-methylbutanal + CO2

Reactions in KEGG:
* (S)-3-Methyl-2-oxopentanoic acid <=> 2-Methylbutanal + CO2 (R03894)

Substrates:
* (3S)-3-methyl-2-oxopentanoate

Products:
* 2-methylbutanal; CO2

Comment:
* Acts on a number of 2-oxo acids, with a high affinity towards branched-chain substrates. The aldehyde formed may be enzyme-bound, and may be an intermediate in the bacterial system for the biosynthesis of branched-chain fatty acids.

Orthologs:
* branched-chain-2-oxoacid decarboxylase (kdcA, K27601)

History:
* EC 4.1.1.72 created 1990

References:
* Oku H and Kaneda T. Biosynthesis of branched-chain fatty acids in Bacillus subtilis. A decarboxylase is essential for branched-chain fatty acid synthetase. J Biol Chem 263:18386-96 (1988) PMID:3142877
* de la Plaza M et al. Biochemical and molecular characterization of alpha-ketoisovalerate decarboxylase, an enzyme involved in the formation of aldehydes from amino acids  by Lactococcus lactis. FEMS Microbiol Lett 238:367-74 (2004) PMID:15358422
* Smit BA et al. Identification, cloning, and characterization of a Lactococcus lactis branched-chain alpha-keto acid decarboxylase involved in flavor formation. Appl Environ Microbiol 71:303-11 (2005) PMID:15640202
